Pathway: AMP biosynthesis via de novo pathway
Organism: Aspergillus clavatus (strain ATCC 1007 / CBS 513.65 / DSM 816 / NCTC 3887 / NRRL 1 / QM 1276 / 107)

Class: Purine metabolism

Sub-pathway: AMP from IMP
Step 1 of 2: Adenylosuccinate synthetase, gene ACLA_019890, UniProt A1CNR3, EC 6.3.4.4
  IMP + L-aspartate + GTP = N(6)-(1,2-dicarboxyethyl)-AMP + GDP + phosphate + 2 H(+) [RHEA:15753]
  Cofactors: Mg(2+)
  Location: Cytoplasm
  Evidence for the pathway: by sequence model
